Type: protein
Organism: Homo sapiens

Targets:
[this protein] increases the expression of Axonemal_Dynein (protein family) by transcriptional regulation. PMID 23822649
[this protein] increases the expression of CETN2 by transcriptional regulation. PMID 23822649
[this protein] increases the expression of DNAH11 by transcriptional regulation. PMID 23822649
[this protein] increases the expression of DNAI1 by transcriptional regulation. PMID 23822649
[this protein] increases the expression of DNALI1 by transcriptional regulation. PMID 23822649
[this protein] increases the expression of EFHC1 by transcriptional regulation. PMID 23822649
[this protein] increases the expression of SPAG6 by transcriptional regulation. PMID 23822649
[this protein] increases the expression of TEKT1 by transcriptional regulation. PMID 23822649
[this protein] increases the expression of TEKT2 by transcriptional regulation. PMID 23822649
[this protein] increases the expression of TUBA1A by transcriptional regulation. PMID 23822649

Regulator: FOXJ1
Identifier: Q92949
Protein name: Forkhead box protein J1